Organism: Vibrio vulnificus (strain YJ016)

Sub-pathway: chorismate from D-erythrose 4-phosphate and phosphoenolpyruvate
Step 2 of 7: 3-dehydroquinate synthase, gene aroB (VV2988), UniProt Q7MH84, EC 4.2.3.4
  7-phospho-2-dehydro-3-deoxy-D-arabino-heptonate = 3-dehydroquinate + phosphate [RHEA:21968]
  Cofactors: NAD(+), Co(2+), Zn(2+)
  Location: Cytoplasm
  Evidence for the pathway: by sequence model
Step 3 of 7: 3-dehydroquinate dehydratase, gene aroQ (VV3134), UniProt Q7MGU2, EC 4.2.1.10
  3-dehydroquinate = 3-dehydroshikimate + H2O [RHEA:21096]
  Evidence for the pathway: by sequence model
Step 4 of 7: Shikimate dehydrogenase (NADP(+)), gene aroE (VV3215), UniProt Q7MGL5, EC 1.1.1.25
  shikimate + NADP(+) = 3-dehydroshikimate + NADPH + H(+) [RHEA:17737]
  Evidence for the pathway: by sequence model
Step 5 of 7: Shikimate kinase, gene aroK (VV2989), UniProt Q7MH83, EC 2.7.1.71
  shikimate + ATP = 3-phosphoshikimate + ADP + H(+) [RHEA:13121]
  Cofactors: Mg(2+)
  Location: Cytoplasm
  Function: Catalyzes the specific phosphorylation of the 3-hydroxyl group of shikimic acid using ATP as a cosubstrate.
  Evidence for the pathway: by sequence model
Step 6 of 7: 3-phosphoshikimate 1-carboxyvinyltransferase, gene aroA (VV2318), UniProt Q7MJ45, EC 2.5.1.19
  3-phosphoshikimate + phosphoenolpyruvate => 5-O-(1-carboxyvinyl)-3-phosphoshikimate + phosphate [RHEA:21256]
  Location: Cytoplasm
  Function: Catalyzes the transfer of the enolpyruvyl moiety of phosphoenolpyruvate (PEP) to the 5-hydroxyl of shikimate-3-phosphate (S3P) to produce enolpyruvyl shikimate-3-phosphate and inorganic phosphate.
  Evidence for the pathway: by sequence model
Step 7 of 7: Chorismate synthase, gene aroC (VV2434), UniProt Q7MIT1, EC 4.2.3.5
  5-O-(1-carboxyvinyl)-3-phosphoshikimate = chorismate + phosphate [RHEA:21020]
  Cofactors: FMNH2
  Evidence for the pathway: by sequence model

Pathway: chorismate biosynthesis (metabolic intermediate biosynthesis) in Vibrio vulnificus (strain YJ016).
